N,N-diacetylchitobiose
Homo sapiens, Comparative Toxicogenomics Database, MeSH C010913

Effects on cell and tissue processes:
- [bufalin affects carbohydrate metabolic process] which results in increased abundance of N,N-diacetylchitobiose, in A549 Cells (PMID 36924737)
